ditrans,octacis-undecaprenyldiphospho-N-acetyl-(N-acetylglucosaminyl)muramate (cpd36030) in ModelSEED biochemistry

formula C74H119N2O19P2, charge -3, mass 1402.704; SMILES CC(=O)N[C@H]1[C@H](O[C@H]2[C@H](O[C@H](C)C(=O)[O-])[C@@H](NC(C)=O)[C@@H](OP(=O)([O-])OP(=O)([O-])OC/C=C(/C)CC/C=C(/C)CC/C=C(/C)CC/C=C(/C)CC/C=C(/C)CC/C=C(/C)CC/C=C(/C)CC/C=C(/C)CC/C=C(\C)CC/C=C(\C)CCC=C(C)C)O[C@@H]2CO)O[C@H](CO)[C@@H](O)[C@@H]1O; InChIKey BKNZZLAWFBEHQY-LLUSABRBSA-K

Synonyms: Und-PP-[beta-D-GlcNAc-(1->4)]-MurNAc

MetaCyc CPD-15797

Formed in:
- H2O + Peptidoglycans <=> ditrans,octacis-undecaprenyldiphospho-N-acetyl-(N-acetylglucosaminyl)muramate + CPD-17583 (rxn47133, EC 3.4.24.32)
- H2O + Und-PP-[beta-D-GlcNAc-(1->4)]-MurNAc-L-Ala-gamma-D-Glu-meso-DAP-D-Ala-D-Lac <=> ditrans,octacis-undecaprenyldiphospho-N-acetyl-(N-acetylglucosaminyl)muramate + L-alanyl-gamma-D-glutamyl-meso-2,6-diaminopimeloyl-D-alanyl-D-lactate (rxn57478)
- H2O + NAcMur-Peptide-NAcGlc-Undecaprenols <=> ditrans,octacis-undecaprenyldiphospho-N-acetyl-(N-acetylglucosaminyl)muramate + CPD-17583 (rxn58300)
Consumed in:
- ditrans,octacis-undecaprenyldiphospho-N-acetyl-(N-acetylglucosaminyl)muramate => Acetate + ditrans,octacis-undecaprenyldiphospho-(N-acetylglucosaminyl)muramic delta-lactam (rxn58432)